Organism: Shewanella oneidensis MR-1
Source: RegPrecise 3
Regulator type: RNA regulatory element
Size: 1 genes in 1 operons
Method: comparative genomics reconstruction; positions are relative to the first gene's start codon

Regulated operons:
Operon ribB
  Element: TTTGCCACTAGCGAC... at -239 (score 43.2)
  ribB (SO_0142): 3,4-dihydroxy-2-butanone 4-phosphate synthase

Regulon: FMN regulon
Biological process: Riboflavin biosynthesis
Effector: Flavin mononucleotide
Regulator family: RF00050
Regulog: FMN - Shewanellaceae
